NDUFV3 (NADH dehydrogenase (ubiquinone) flavoprotein 3, 10kDa)
Signalling relations curated in SPIKE. Organism: Homo sapiens.

- Member of: FP sub-complex (complex)
- Interacts with: PHYHIP (IP) [PMID 16169070]